bakuchiol
Homo sapiens, Comparative Toxicogenomics Database, MeSH C012765

Bakuchiol results in decreased expression of protein:
- BCL2, BIRC5, CFLAR, XIAP (PMID 27033605)
- CYP19A1, PCNA (PMID 31238046)

Bakuchiol results in increased expression of protein:
- TNFRSF10A, TNFRSF10B (PMID 27033605)
- ESR2 (PMID 31238046)
- MYOD1 (PMID 26902638)

Bakuchiol results in decreased expression of mRNA:
- CYP19A1, PCNA (PMID 31238046)

Bakuchiol results in increased phosphorylation of protein:
- MAPK8, MAPK9 (PMID 27033605)

Bakuchiol results in decreased activity of protein:
- AR (PMID 30247711)

Bakuchiol results in increased expression of mRNA:
- ESR2 (PMID 31238046)

Interactions in context:
- [TNFSF10 protein co-treated with bakuchiol] results in increased cleavage of CASP3 protein (PMID 27033605)
- [TNFSF10 protein co-treated with bakuchiol] results in increased cleavage of CASP8 protein (PMID 27033605)
- [TNFSF10 protein co-treated with bakuchiol] results in increased cleavage of CASP9 protein (PMID 27033605)
- bakuchiol inhibits the reaction [Dinoprostone results in increased expression of CYP19A1 mRNA] (PMID 31238046)
- [TNFSF10 protein co-treated with bakuchiol] results in increased cleavage of PARP1 protein (PMID 27033605)
- TNFRSF10A results in increased susceptibility to [TNFSF10 protein co-treated with bakuchiol] (PMID 27033605)
- TNFRSF10B results in increased susceptibility to [TNFSF10 protein co-treated with bakuchiol] (PMID 27033605)

Effects on cell and tissue processes:
- bakuchiol promotes the reaction [MYOD protein results in increased myotube differentiation], in Myoblasts, Cell Line, Tumor (PMID 26902638)
- bakuchiol results in increased negative regulation of androgen receptor signaling pathway, in Cell Line, Tumor (PMID 30247711)
- bakuchiol results in increased negative regulation of cell population proliferation, in Prostate, Cell Line (PMID 31238046)
- bakuchiol promotes the reaction [TNFSF10 protein results in increased positive regulation of apoptotic process], in HCT116 Cells (PMID 27033605)
- bakuchiol results in increased positive regulation of apoptotic process, in HCT116 Cells (PMID 27033605)
- bakuchiol results in increased positive regulation of apoptotic process, in HT29 Cells (PMID 27033605)
- [TNFSF10 protein co-treated with bakuchiol] results in increased positive regulation of apoptotic process, in HT29 Cells (PMID 27033605)
- TNFSF10 protein promotes the reaction [bakuchiol results in increased positive regulation of apoptotic process], in HCT116 Cells (PMID 27033605)
- bakuchiol results in increased positive regulation of cell death, in Hep G2 Cells (PMID 25860621)
- Acetylcysteine inhibits the reaction [[TNFSF10 protein co-treated with bakuchiol] results in decreased positive regulation of cell population proliferation], in HCT116 Cells (PMID 27033605)
- Acetylcysteine inhibits the reaction [[TNFSF10 protein co-treated with bakuchiol] results in decreased positive regulation of cell population proliferation], in HT29 Cells (PMID 27033605)
- bakuchiol promotes the reaction [TNFSF10 protein results in decreased positive regulation of cell population proliferation], in HCT116 Cells (PMID 27033605)
- bakuchiol promotes the reaction [TNFSF10 protein results in decreased positive regulation of cell population proliferation], in HT29 Cells (PMID 27033605)
- bakuchiol results in decreased positive regulation of cell population proliferation, in HCT116 Cells (PMID 27033605)
- bakuchiol results in decreased positive regulation of cell population proliferation, in HT29 Cells (PMID 27033605)
- pyrazolanthrone inhibits the reaction [[TNFSF10 protein co-treated with bakuchiol] results in decreased positive regulation of cell population proliferation], in HCT116 Cells (PMID 27033605)
- pyrazolanthrone inhibits the reaction [[TNFSF10 protein co-treated with bakuchiol] results in decreased positive regulation of cell population proliferation], in HT29 Cells (PMID 27033605)
- TNFRSF10A promotes the reaction [[TNFSF10 protein co-treated with bakuchiol] results in decreased positive regulation of cell population proliferation], in HCT116 Cells (PMID 27033605)
- TNFRSF10A promotes the reaction [[TNFSF10 protein co-treated with bakuchiol] results in decreased positive regulation of cell population proliferation], in HT29 Cells (PMID 27033605)
- TNFRSF10B promotes the reaction [[TNFSF10 protein co-treated with bakuchiol] results in decreased positive regulation of cell population proliferation], in HCT116 Cells (PMID 27033605)
- TNFRSF10B promotes the reaction [[TNFSF10 protein co-treated with bakuchiol] results in decreased positive regulation of cell population proliferation], in HT29 Cells (PMID 27033605)
- [TNFSF10 protein co-treated with bakuchiol] results in decreased positive regulation of cell population proliferation, in HCT116 Cells (PMID 27033605)
- [TNFSF10 protein co-treated with bakuchiol] results in decreased positive regulation of cell population proliferation, in HT29 Cells (PMID 27033605)
- TNFSF10 protein promotes the reaction [bakuchiol results in decreased positive regulation of cell population proliferation], in HCT116 Cells (PMID 27033605)
- TNFSF10 protein promotes the reaction [bakuchiol results in decreased positive regulation of cell population proliferation], in HT29 Cells (PMID 27033605)
- bakuchiol results in increased positive regulation of intracellular estrogen receptor signaling pathway, in Prostate, Cell Line (PMID 31238046)
- ESR2 protein promotes the reaction [bakuchiol results in increased positive regulation of intracellular estrogen receptor signaling pathway], in Prostate, Cell Line (PMID 31238046)
- bakuchiol results in increased positive regulation of reactive oxygen species biosynthetic process, in HCT116 Cells (PMID 27033605)
- bakuchiol results in increased positive regulation of reactive oxygen species biosynthetic process, in HT29 Cells (PMID 27033605)
